Caption: Schematic diagram of the mechanism of ZQR against NAFLD. ZQR alleviates NAFLD through regulating glucose and lipid metabolism via SIK1/CRTC2 signaling pathway
Paper: Zhenqing recipe attenuates non-alcoholic fatty liver disease by regulating the SIK1/CRTC2 signaling in experimental diabetic rats. Daofei Song, et al. BMC Complement Med Ther. 2020;20:27. PMC7076741, F5
Pathway figure: Mechanism of ZQR against NAFLD
